Function of dysregulated Tim-3 pathway in sepsis-induced immunosuppression
Tim-3 pathway dysregulation and targeting in sepsis-induced immunosuppression. Jialiu Luo, et al. Eur J Med Res. 2024;29(NA). PMC11656820, F3

Function of dysregulated Tim-3 pathway in sepsis-induced immunosuppression. In sepsis, DCs can recognize lipopolysaccharide (LPS) through Toll-like receptors (TLRs), thereby initiating the synthesis of cytokines and promoting naive T cells differentiation and activation. However, the interaction of Galectin-9 and Tim-3 in DCs can inhibit this process. Th1 cells have the capability to secrete substantial quantities of Galectin-9 during sepsis. Thereby, Th1 can induce the development of Foxp3+ Tregs cells while inhibit the development of pro-inflammation IL-17 producing Th cells (Th17). The expression of Tim-3 is significantly elevated on Th17 cells, and its signaling pathway induces the death of Th17 cells while leading to a decrease in IL-17, IL-6, and TNF-α production. The activation of Tim-3 signaling on naive T cells leads to their differentiation into Treg cells. Tim-3 signaling promotes the secretion of the effector molecules IL-10, perforin, and granzyme A from Treg cells. IL-10 will decrease MHC II expression on APCs and reduce the ability of APCs to present antigen. Increased production of perforin and granzyme A leads to enhanced lysis of NK and CD8+ T cells. Tim-3 signaling also reduces the cytotoxicity of NK and CD8+ T cells. The secretion of IL-12 by DCs upon exposure to LPS significantly upregulates the expression of Tim-3 in NKT cells. In addition, Galectin-9 can synergize with LPS to enhance IL-12 production in DCs. Tim-3 serves as an activation marker of NKT cells in the early phase of sepsis. Tim-3+ NKT cells produced more proinflammatory cytokines and FasL and CD25/29. However, upregulation of Tim-3 also induces NKT cell apoptosis. The binding of α-Lactose to Galectin-9 hindered the production of IL-12 in DCs cells, thereby diminishing apoptosis and the expression of Tim-3 in NKT cells

Candidate Homo sapiens genes, from OCR of the figure and alias matching: IL15, IL4, IL10, FOXP3, TH
